Pathway figure: Fucoidan prevents oxidative stress through oxidative stress-related signaling pathway
Paper: The Antioxidant Activity of Polysaccharides Derived from Marine Organisms: An Overview. Qiwu Zhong, et al. Mar Drugs. 2019 Dec;17(12):674. PMC6950075, F3
Automatic matches of the figure's words to Homo sapiens gene names (unchecked): SOD1, SOD2, SOD3, CAT, CRAT, GLYAT, PPARGC1A, PRKAA1, PRKAA2, PRKAB1, PRKAB2, PRKAG1, PRKAG2, PRKAG3, SIRT1
